# CDK5 (cyclin dependent kinase 5)

Organism: Gallus gallus
Source: PhosphoSitePlus kinase-substrate dataset
Notation: residue and position, then seven residues on each side, with modifiable residues in lower case

Substrates (2):
- MARCKS (myristoylated alanine rich protein kinase C substrate): S26 PGEAVAAsPSKANGQ in MARCKS (in vivo, human kinase)
- KCNMA1 (potassium calcium-activated channel subfamily M alpha 1): T871 QANSQGFtPPGMDRS (in vivo, human kinase)
